Organism: Brucella ovis (strain ATCC 25840 / 63/290 / NCTC 10512)

Sub-pathway: L-threonine from L-aspartate
Step 4 of 5: Homoserine kinase, gene thrB (BOV_0481), UniProt A5VP46, EC 2.7.1.39
  L-homoserine + ATP = O-phospho-L-homoserine + ADP + H(+) [RHEA:13985]
  Evidence for the pathway: by sequence model

Pathway: L-threonine biosynthesis (amino-acid biosynthesis) in Brucella ovis (strain ATCC 25840 / 63/290 / NCTC 10512).
